Gli1 Deletion Prevents Helicobacter-Induced Gastric Metaplasia and Expansion of Myeloid Cell Subsets
Gli1 Deletion Prevents Helicobacter-Induced Gastric Metaplasia and Expansion of Myeloid Cell Subsets. Mohamad El-Zaatari, et al. PLoS One. 2013;8(3):e58935. PMC3592845, F7

Upon Helicobacter infection, CD11b+CD11c−Slfn-4− myeloid cells migrate from the bone marrow to the stomach in response to Shh ligand secretion from parietal cells. Prolonged exposure of these cells to the inflamed gastric environment induced by H. felis (∼6 months) induces a phenotypic shift into CD11b+CD11c+ myeloid cells, which express the marker Slfn-4. Gli1 expression in myeloid cells is necessary for this shift. Myeloid cell-derived IL-1β triggers the IL-6/pSTAT-3 pathway in epithelial mucous cells leading to mucous neck cell proliferation at the expense of parietal and chief cells (gland atrophy) and metaplasia (SPEM).

Possible Homo sapiens genes, matched automatically to the figure's text: SHH, GLI1, IL1B
